A biochemical reaction

Equation:
12(13)-EpOME + H2O <=> 12,13-DHOME

Compounds:
- H2O (C00001, H2O)
- 12(13)-EpOME (C14826, C18H32O3)
- 12,13-DHOME (C14829, C18H34O4)

Substrate-product pairs:
- 12(13)-EpOME / 12,13-DHOME (RC01757)

Pathways:
- Linoleic acid metabolism (map00591)

This reaction is 12(13)-EpOME hydrolase.
KEGG reaction R07121

Enzymes:
- (EC 3.3.2.-)
